Glutamate metabolism in Escherichia coli str. K-12 substr. MG1655
Subsystem of iAF1260, a genome-scale metabolic model of Escherichia coli str. K-12 substr. MG1655. It holds 2 reactions and 4 genes.

reaction | equation | compartment | EC | gene rule | PMID
Glutamine synthetase | ATP + L-Glutamate + Ammonium → ADP + L-Glutamine + H+ + Phosphate | cytosol | 6.3.1.2 | glnA or puuA | -
Glutamate synthase (NADPH) | 2-Oxoglutarate + L-Glutamine + H+ + NADPH → 2 L-Glutamate + NADP+ | cytosol | 1.4.1.13 | gltB and gltD | -

Genes: glnA, puuA, gltB, gltD